# all-trans-heptaprenyl-diphosphate diphosphate-lyase (beta-heptaprene-forming)
KEGG reaction R11855

[Equation]
all-trans-Heptaprenyl diphosphate <=> beta-Heptaprene + Diphosphate

[Compounds]
Diphosphate (C00013, H4P2O7)
all-trans-Heptaprenyl diphosphate (C04216, C35H60O7P2)
beta-Heptaprene (C21718, C35H56)

[Substrate-product pairs]
all-trans-Heptaprenyl diphosphate / beta-Heptaprene (RC00637)

[Enzymes]
beta-geranylfarnesene synthase (EC 4.2.3.188)
